Acetyl-CoA acetyltransferase, mitochondrial (gene ACAT1, UniProt P24752, HMDBP00038, locus 11q22.3); also called Acetoacetyl-CoA thiolase, T2

Organism: Homo sapiens
Type: enzyme
EC: 2.3.1.9
Location: Mitochondrion
General function: Involved in transferase activity, transferring acyl groups other than amino-acyl groups
Specific function: Plays a major role in ketone body metabolism.
Domains: Thiolase_C (PF02803), Thiolase_N (PF00108)

Reactions:
reaction R00238 (experimental data)
reaction R01177 (experimental data)

Pathways:
2-aminoadipic 2-oxoadipic aciduria (SMP00719); 2-Methyl-3-Hydroxybutryl CoA Dehydrogenase Deficiency (SMP00137); 3-Hydroxy-3-Methylglutaryl-CoA Lyase Deficiency (SMP00138); 3-hydroxyisobutyric acid dehydrogenase deficiency (SMP00521); 3-hydroxyisobutyric aciduria (SMP00522); 3-Methylcrotonyl Coa Carboxylase Deficiency Type I (SMP00237); 3-Methylglutaconic Aciduria Type I (SMP00139); 3-Methylglutaconic Aciduria Type III (SMP00140); 3-Methylglutaconic Aciduria Type IV (SMP00141); Beta-Ketothiolase Deficiency (SMP00173); Butanoate metabolism (map00650); Butyrate Metabolism (SMP00073); Carnitine palmitoyl transferase deficiency (I) (SMP00538); Carnitine palmitoyl transferase deficiency (II) (SMP00541); Ethylmalonic Encephalopathy (SMP00181); Fatty acid Metabolism (SMP00051); fatty acid metabolism; Glutaric Aciduria Type I (SMP00186); Glutaric Aciduria Type I (SMP00185); Glyoxylate and dicarboxylate metabolism (map00630); Hyperlysinemia I, Familial (SMP00527); Hyperlysinemia II or Saccharopinuria (SMP00528); Isobutyryl-coa dehydrogenase deficiency (SMP00523); Isovaleric acidemia (SMP00524); Isovaleric Aciduria (SMP00238); Ketone Body Metabolism (SMP00071); Leigh Syndrome (SMP00196); Long chain acyl-CoA dehydrogenase deficiency (LCAD) (SMP00539); Lysine degradation (map00310); Lysine degradation (map00310); Malonic Aciduria (SMP00198); Malonyl-coa decarboxylase deficiency (SMP00502); Maple Syrup Urine Disease (SMP00199); Medium chain acyl-coa dehydrogenase deficiency (MCAD) (SMP00542); Methylmalonate Semialdehyde Dehydrogenase Deficiency (SMP00384); Methylmalonic Aciduria (SMP00200); Methylmalonic Aciduria Due to Cobalamin-Related Disorders (SMP00201); Mitochondrial Beta-Oxidation of Short Chain Saturated Fatty Acids (SMP00480); Primary hyperoxaluria II, PH2 (SMP00558); Propanoate metabolism (map00640); Propanoate metabolism (map00640); Propionic Acidemia (SMP00236); Pyridoxine dependency with seizures (SMP00571); Pyruvate Decarboxylase E1 Component Deficiency (PDHE1 Deficiency) (SMP00334); Pyruvate Dehydrogenase Complex Deficiency (SMP00212); Pyruvate kinase deficiency (SMP00559); Pyruvate metabolism (map00620); Pyruvate metabolism (map00620); Saccharopinuria/Hyperlysinemia II (SMP00239); Short Chain Acyl CoA Dehydrogenase Deficiency (SCAD Deficiency) (SMP00235); Short-chain 3-hydroxyacyl-CoA dehydrogenase deficiency (SCHAD) (SMP00568); Succinyl CoA: 3-ketoacid CoA transferase deficiency (SMP00569); Synthesis and degradation of ketone bodies (map00072); Terpenoid backbone biosynthesis (map00900); Trifunctional protein deficiency (SMP00545); Tryptophan metabolism (map00380); Valine, leucine and isoleucine degradation (map00280); Valine, leucine and isoleucine degradation (map00280); Very-long-chain acyl coa dehydrogenase deficiency (VLCAD) (SMP00540)

Associated metabolites:
Acetoacetyl-CoA; Acetyl-CoA; Coenzyme A; 3-Oxohexanoyl-CoA; Sulfasalazine (PMID 17139284, 17016423, 1357724); Butyryl-CoA

Gene Ontology:
Biological process: branched-chain amino acid catabolic process; cellular nitrogen compound metabolic process; adipose tissue development; liver development; response to starvation; response to organic cyclic compound; cellular lipid metabolic process; brain development; protein homooligomerization; ketone body biosynthetic process; ketone body catabolic process; response to hormone stimulus; metanephric proximal convoluted tubule development
Cellular component: mitochondrial inner membrane; mitochondrial matrix
Function: catalytic activity; transferase activity; transferase activity, transferring acyl groups; transferase activity, transferring acyl groups other than amino-acyl groups
Molecular function: metal ion binding; acetyl-CoA C-acetyltransferase activity; coenzyme binding
Process: metabolic process

References:
PMID 14702039, PMID 19608861, PMID 15242332, PMID 1979337, PMID 1684944, PMID 17371050, PMID 7749408, PMID 1346617, PMID 1715688, PMID 7728148, PMID 9744475